MNXR193945: reaction in the MetaNetX namespace

Reaction: malonyl-CoA (MNXM1106093) + a RedL polyketide synthase (MNXM1134743) = a malonyl-[RedL polyketide synthase] (MNXM1134172) + CoA (MNXM727276)
Mass and charge balanced.
EC numbers: 2.3.1

The same reaction in each source database:
- MetaCyc RXN1UA-7906: malonyl-CoA + a RedL polyketide synthase => a malonyl-[RedL polyketide synthase] + coenzyme A
